LYPD3 (Homo sapiens): relations recorded in Comparative Toxicogenomics Database
This database curates links between chemicals and genes. Its gene-to-gene pairs are inferred by rule, often only because both genes are linked to the same chemical, so the cited papers may not show a direct effect.

LYPD3 has its expression controlled by NOG [PMID 27188386].
LYPD3 has its state changed by SLC10A1 [PMID 27129696, 32209977].
LYPD3 is affected by 17beta-estradiol [PMID 31614463]; Arsenic [PMID 32525701]; N(alpha)-methyl-L-tryptophan [PMID 31054353]; afimoxifene [PMID 21233418]; all-trans-retinoic acid [PMID 23830798]; atrazine [PMID 22378314]; benzo[a]pyrene [PMID 27901495]; bleomycin A5 [PMID 21040473]; calcitriol [PMID 26485663]; dorsomorphin [PMID 27188386]; entinostat [PMID 26272509, 27188386]; estrogen [PMID 21233418]; ethylparaben [PMID 37690743]; fluorescein 5-isothiocyanate; lead(0) [PMID 28903495]; leflunomide [PMID 28988120]; methylisothiazolinone [PMID 31629900]; panobinostat [PMID 26272509, 27188386]; propanal [PMID 26079696]; silicon dioxide [PMID 25895662]; sodium arsenite [PMID 34032870]; urethane [PMID 28818685]; valproic acid [PMID 23179753, 24383497, 26272509, 27188386, 29154799].